Molybdenum
Mus musculus, Comparative Toxicogenomics Database, MeSH D008982

Interactions in context:
- [molybdenum trioxide results in increased abundance of Molybdenum] inhibits the reaction [Glucose results in increased secretion of INS1 protein] (PMID 33038468)
- [molybdenum trioxide results in increased abundance of Molybdenum] which results in decreased expression of UQCRC1 mRNA (PMID 33038468)

Effects on cell and tissue processes:
- [molybdenum trioxide results in increased abundance of Molybdenum] which affects ATP metabolic process, in Insulin-Secreting Cells, Cells, Cultured (PMID 33038468)
- [[molybdenum trioxide results in increased abundance of Molybdenum] which affects ATP metabolic process] which results in decreased abundance of Adenosine Triphosphate, in Insulin-Secreting Cells, Cells, Cultured (PMID 33038468)
- [molybdenum trioxide results in increased abundance of Molybdenum] which results in decreased cytochrome-c oxidase activity, in Insulin-Secreting Cells, Cells, Cultured, Mitochondria (PMID 33038468)
- [molybdenum trioxide results in increased abundance of Molybdenum] which affects mitochondrial membrane, in Insulin-Secreting Cells, Cells, Cultured, Mitochondrial Membranes (PMID 33038468)
- [[molybdenum trioxide results in increased abundance of Molybdenum] which affects mitochondrial membrane] which results in decreased abundance of Arachidonic Acid, in Insulin-Secreting Cells, Cells, Cultured, Mitochondrial Membranes (PMID 33038468)
- [[molybdenum trioxide results in increased abundance of Molybdenum] which affects mitochondrial membrane] which results in decreased abundance of stearic acid, in Insulin-Secreting Cells, Cells, Cultured, Mitochondrial Membranes (PMID 33038468)
- [[molybdenum trioxide results in increased abundance of Molybdenum] which affects mitochondrial membrane] which results in increased abundance of palmitoleic acid, in Insulin-Secreting Cells, Cells, Cultured, Mitochondrial Membranes (PMID 33038468)
- [molybdenum trioxide results in increased abundance of Molybdenum] which affects mitochondrial membrane organization, in Insulin-Secreting Cells, Cells, Cultured, Mitochondrial Membranes (PMID 33038468)
- [[molybdenum trioxide results in increased abundance of Molybdenum] which affects mitochondrial membrane organization] which results in increased potassium ion transport, in Insulin-Secreting Cells, Cells, Cultured, Mitochondrial Membranes (PMID 33038468)
- [[molybdenum trioxide results in increased abundance of Molybdenum] which affects mitochondrial membrane organization] which results in increased proton transmembrane transport, in Insulin-Secreting Cells, Cells, Cultured, Mitochondrial Membranes (PMID 33038468)
- [molybdenum trioxide results in increased abundance of Molybdenum] which results in decreased NADH dehydrogenase (ubiquinone) activity, in Insulin-Secreting Cells, Cells, Cultured, Mitochondria (PMID 33038468)
- [molybdenum trioxide results in increased abundance of Molybdenum] which affects regulation of mitochondrial membrane potential, in Insulin-Secreting Cells, Cells, Cultured, Mitochondria (PMID 33038468)
- [molybdenum trioxide results in increased abundance of Molybdenum] which results in decreased succinate dehydrogenase (ubiquinone) activity, in Insulin-Secreting Cells, Cells, Cultured, Mitochondria (PMID 33038468)
- [molybdenum trioxide results in increased abundance of Molybdenum] which results in decreased ubiquinol-cytochrome-c reductase activity, in Insulin-Secreting Cells, Cells, Cultured, Mitochondria (PMID 33038468)
